Igh-VJ558: innate immunity interactions
Curated in InnateDB. Organism: Mus musculus.

- Aicda interacts with Igh-VJ558 (physical association; Igh-VJ558 dna). chromatin immunoprecipitation assay, B cell, PMID 24097111